Myeloid C-type lectins and heterologous receptors
Flexible Signaling of Myeloid C-Type Lectin Receptors in Immunity and Inflammation. Carlos del Fresno, et al. Front Immunol. 2018;9:804. PMC5932189, Figure 3

Signaling crosstalk between myeloid C-type lectins and heterologous receptors. Signaling pathways initiated downstream of C-type lectin receptors (CLRs) interact with surrounding cascades triggered by heterologous receptors. Examples of such crosstalk are illustrated. (A) Dectin-1 coordinates with simultaneous signals from diverse TLRs to modulate the inflammatory response; this interaction can be either positive, as for TLR2/MyD88 (left), or negative, as for TLR9 through a Pyk2/ERK/SOCS-1-dependent pathway (right). (B) In addition, the axis Dectin-1/PI3K/mTOR/Hif-1α generates a switch toward glycolytic metabolism together with an epigenetic footprint, allowing for a “deferred” improved response to TLRs, boosting the inflammatory response. This process is known as trained immunity. (C) A full inflammatory response against Fonsecaea pedrosoi is achieved by synergistic stimulation between Mincle and ligands for TLRs coupled to the MyD88 adaptor (left). However, simultaneous recognition of Fonsecaea monophora by Mincle and Dectin-1 triggers a Mincle-PKB-Mdm2-dependent degradation of Dectin-1-activated IRF1, dampening the expression of protective IL-12p35 (right). (D) DC-SIGN recognition of Fasciola hepatica enhances TLR-induced IL-10 and IL-27p28 (left). Moreover, DC-SIGN sensing of the salivary protein Salp15 from the tick vector Ixodes scapularis dampens inflammatory responses triggered by Borrelia burgdorferi through TLRs (right). Both examples illustrate strategies to escape immune surveillance based on inhibition of T cell proliferation.

Text mining of the figure suggests these Homo sapiens genes: MYD88, SYK, MTOR, CARD9, MDM2, IRF1
